Pathway figure: Mitochondrial Mechanisms of Apoptosis and Necroptosis in Liver Diseases
Paper: Mitochondrial Mechanisms of Apoptosis and Necroptosis in Liver Diseases. Qingfei Chu, et al. Anal Cell Pathol (Amst). 2021;2021:8900122. PMC8601834, F2
Possible Homo sapiens genes, matched automatically to the figure's text: FADD, FAS, TNF, TRADD, BID, APAF1, BAX, XIAP, RIPK3

Caption: Mechanisms of mitochondrial regulation of apoptosis and necroptosis. Apoptosis proceeds mainly through the extrinsic and the intrinsic pathway. The TNFR superfamily (e.g., FAS, TNFR1, or DR4/DR5) is activated and interacts with death receptor ligands, FASL, TNF, or TRAIL. For example, TNF binds to and activates TNFR, recruiting the adaptor molecule FADD. Together, these proteins activate caspase 8, which cleaves and stimulates downstream caspase 3 and 7, which target hundreds of cellular components leading to rapid cell apoptosis. The pathway of mitochondrial-dependent apoptosis is instigated by intrinsic stimuli (including oxidative damage, DNA damage, growth factor depletion, or Ca2+ overload), which cause activation of BH3-only proteins. BH3-only proteins activate the effector proapoptotic proteins BAX and BAK, resulting in MOMP. Then, MOMP leads to the release of mitochondrial intermembrane space proteins, including cytochrome c. Cytochrome c interacts with APAF1, generating a special set of proteins called the apoptosome. The apoptosome interacts with caspase 9, which stimulates caspases 3 and 7. MOMP contributes to the release of cytochrome and SMAC. SMAC blocks the E3 ubiquitin-protein ligase XIAP (an inhibitor of caspases 3/7), promoting apoptosis. (b) After death receptor activation, the function of caspase 8 determines whether the cell undergoes apoptosis or necroptosis. If caspase 8 activation is inhibited, TNF signaling induces the activation of RIPK1 and RIPK3. RIPK3 phosphorylates and binds to MLKL causing the generation of necrosomes. The necrosome can be shuttled to the mitochondrial membrane and cause mitochondrial membrane permeabilization via a different mechanism of apoptosis. The necrosome also activates the mitochondrial pyruvate dehydrogenase (PDH) complex, enhancing aerobic respiration and ROS generation. In turn, ROS can increase the activation of RIPK3 and promote necrosome assembly.
